MNXR142669: UDP-arabinose:hydroxyproline 1,4-beta-L-arabinosyltransferase

Reaction: UDP (MNXM1102128) + Hyp(4-b1)Ara (MNXM147484) = trans-4-hydroxy-L-proline (MNXM736064) + UDP-L-arabinose (MNXM738669)
Not balanced or not checked.
Compounds:
- UDP (MNXM1102128; chebi:58223), C9H11N2O12P2, charge -3, SMILES O=C1C=CN([C@@H]2O[C@H](COP(=O)([O-])OP(=O)([O-])[O-])[C@@H](O)[C@H]2O)C(=O)N1
- Hyp(4-b1)Ara (MNXM147484; biggM:4hproara)
- trans-4-hydroxy-L-proline (MNXM736064; chebi:58375), C5H9NO3, charge 0, SMILES O=C([O-])[C@@H]1C[C@@H](O)C[NH2+]1
- UDP-L-arabinose (MNXM738669; biggM:udparab)

The same reaction in each source database:
- BiGG B4ARAT (UDP-arabinose:hydroxyproline 1,4-beta-L-arabinosyltransferase): UDP C9H11N2O12P2 + Hyp(4-b1)Ara = Trans 4 Hydroxy L proline C5H9NO3 + UDP-L-arabinose
